# protein kinase A
KEGG ortholog K04345
Symbol: PKA
EC: 2.7.11.11

Pathways:
Endocrine resistance (map01522)
MAPK signaling pathway (map04010)
Ras signaling pathway (map04014)
Calcium signaling pathway (map04020)
cAMP signaling pathway (map04024)
Chemokine signaling pathway (map04062)
Hormone signaling (map04081)
Neuroactive ligand signaling (map04082)
Meiosis - yeast (map04113)
Oocyte meiosis (map04114)
Autophagy - yeast (map04138)
Autophagy - animal (map04140)
Longevity regulating pathway (map04211)
Longevity regulating pathway - multiple species (map04213)
Adrenergic signaling in cardiomyocytes (map04261)
Vascular smooth muscle contraction (map04270)
Wnt signaling pathway (map04310)
Hedgehog signaling pathway (map04340)
Hedgehog signaling pathway - fly (map04341)
Axon regeneration (map04361)
Apelin signaling pathway (map04371)
Tight junction (map04530)
Gap junction (map04540)
Platelet activation (map04611)
Circadian entrainment (map04713)
Thermogenesis (map04714)
Long-term potentiation (map04720)
Retrograde endocannabinoid signaling (map04723)
Glutamatergic synapse (map04724)
Cholinergic synapse (map04725)
Serotonergic synapse (map04726)
GABAergic synapse (map04727)
Dopaminergic synapse (map04728)
Olfactory transduction (map04740)
Taste transduction (map04742)
Inflammatory mediator regulation of TRP channels (map04750)
Insulin signaling pathway (map04910)
Insulin secretion (map04911)
GnRH signaling pathway (map04912)
Ovarian steroidogenesis (map04913)
Progesterone-mediated oocyte maturation (map04914)
Estrogen signaling pathway (map04915)
Melanogenesis (map04916)
Thyroid hormone synthesis (map04918)
Thyroid hormone signaling pathway (map04919)
Oxytocin signaling pathway (map04921)
Glucagon signaling pathway (map04922)
Regulation of lipolysis in adipocytes (map04923)
Renin secretion (map04924)
Aldosterone synthesis and secretion (map04925)
Relaxin signaling pathway (map04926)
Cortisol synthesis and secretion (map04927)
Parathyroid hormone synthesis, secretion and action (map04928)
Cushing syndrome (map04934)
Growth hormone synthesis, secretion and action (map04935)
Endocrine and other factor-regulated calcium reabsorption (map04961)
Vasopressin-regulated water reabsorption (map04962)
Salivary secretion (map04970)
Gastric acid secretion (map04971)
Bile secretion (map04976)
Parkinson disease (map05012)
Prion disease (map05020)
Cocaine addiction (map05030)
Amphetamine addiction (map05031)
Morphine addiction (map05032)
Alcoholism (map05034)
Vibrio cholerae infection (map05110)
Amoebiasis (map05146)
Human cytomegalovirus infection (map05163)
Human papillomavirus infection (map05165)
Human T-cell leukemia virus 1 infection (map05166)
Pathways in cancer (map05200)
Viral carcinogenesis (map05203)
Proteoglycans in cancer (map05205)
Chemical carcinogenesis - receptor activation (map05207)
Dilated cardiomyopathy (map05414)

Diseases:
Pigmented micronodular adrenocortical disease (H00260)
Bleeding disorder platelet-type (H01235)
Cushing syndrome (H01431)
Macrothrombocytopenia (H01740)
Bilateral macronodular adrenal hyperplasia (H02049)
Cardioacrofacial dysplasia (H02506)

Functional classification:
KEGG Orthology (KO) > Brite Hierarchies > Protein families: metabolism > Protein kinases
KEGG Orthology (KO) > Brite Hierarchies > Protein families: genetic information processing > Messenger RNA biogenesis
KEGG Orthology (KO) > Brite Hierarchies > Protein families: genetic information processing > Chromosome and associated proteins
Enzymes > 2. Transferases > 2.7  Transferring phosphorus-containing groups > 2.7.11  Protein-serine/threonine kinases > 2.7.11.11  cAMP-dependent protein kinase
Protein kinases > Serine/threonine kinases: AGC group > PKA family
Messenger RNA biogenesis > Eukaryotic type > mRNA surveillance and transport factors > mRNA cycle factors > Common to processing body (P body) and stress granule
Chromosome and associated proteins > Eukaryotic type > Centrosome formation proteins > Kinases and associated factors

Genes in model organisms:
Homo sapiens (human): PRKACA, PRKACB, PRKACG, PRKX
Mus musculus (house mouse): Prkaca, Prkacb, Prkx
Drosophila melanogaster (fruit fly): Pka-C2, Pka-C1
Caenorhabditis elegans (nematode): kin-1
Saccharomyces cerevisiae (budding yeast): TPK1, TPK3, TPK2
Rattus norvegicus (rat): Prkaca, Prkacb
Danio rerio (zebrafish): prkacba, prkacab, prkacbb, prkacaa
Schizosaccharomyces pombe (fission yeast): pka1

Cross-references:
GO: 0004691

References:
Maldonado F and Hanks SK. A cDNA clone encoding human cAMP-dependent protein kinase catalytic subunit C alpha. Nucleic Acids Res 16:8189-90 (1988) PMID:2843813
